Xbp1 (X-box binding protein 1)
Mus musculus, TRRUST v2

Content: regulatory links found by sentence-based text mining and checked by hand

Activated targets (5):
- Bhlha15 (basic helix-loop-helix family, member a15): PMID 20816838
- Fasn (fatty acid synthase): PMID 21447637
- Herpud1 (homocysteine-inducible, endoplasmic reticulum stress-inducible, ubiquitin-like domain member 1): PMID 15598891
- Setd7 (SET domain containing (lysine methyltransferase) 7): PMID 24452638
- Stard5 (StAR related lipid transfer domain containing 5): PMID 23053693

Repressed targets (6):
- Ern1 (endoplasmic reticulum to nucleus signalling 1): PMID 19328063
- Foxo1 (forkhead box O1): PMID 22337954, 21317886
- Irf4 (interferon regulatory factor 4): PMID 22692508
- Pax5 (paired box 5): PMID 22692508
- Prdm1 (PR domain containing 1, with ZNF domain): PMID 22692508
- Tmbim6 (transmembrane BAX inhibitor motif containing 6): PMID 19328063

Targets, direction not stated (2):
- Pou2af1 (POU domain, class 2, associating factor 1): PMID 17709512
- Vegfa (vascular endothelial growth factor A): PMID 20824063
